NUDT16L1: innate immunity interactions
Curated in InnateDB. Organism: Homo sapiens.

RNF2 (RING1B) physically associates with NUDT16L1 (physical association). anti bait coimmunoprecipitation, epithelial cell, prostate gland, PMID 24457600